# Glycine Betaine Biosynthesis I (SMP0012047, PW012908)

Organism: Arabidopsis thaliana
Category: Metabolite Pathway / Metabolic

## Description
Glycine betaine biosynthesis I, beginning in the cytosol and ending in the peroxisome results in the synthesis of glycine betaine from choline produced from the choline biosynthesis I pathway. Glycine betaine is an amino acid derivative that occurs in plants which serves as a protectant against osmotic stress, mutagenesis, and radiation-induced damage. First, serine decarboxylase (SDC) uses a proton and a pyridoxal 5'-phosphate cofactor to catalyze the conversion of L-serine to ethanolamine, producing carbon dioxide as a byproduct. Second, ethanolamine kinase, localized to the cell membrane (coloured dark green in the image), uses ATP to catalyze the conversion of ethanolamine to O-phosphoethanolamine. Note that this is only the probable ethanolamine kinase in Arabidopsis thaliana and requires further research to confirm its function. Steps 3, 4, and 5 are catalyzed by phosphoethanolamine N-methyltransferase (PEAMT). These three sequential N-methylation steps convert phosphoethanolamine to phosphocholine and utilize S-adenosyl-L-methionine as a methyl donor. The intermediates are as follows: O-Phosphoethanolamine, N-methylethanolamine phosphate, and N-dimethylethanolamine phosphate. Sixth, phosphoethanolamine/phosphocholine phosphatase catalyzes the synthesis of choline from phosphocholine. It requires magnesium as a cofactor.. Choline is then theorized to be transported into the peroxisome. Seventh, choline monooxygenase is a predicted enzyme that is theorized to catalyze the conversion of choline into betaine aldehyde hydrate. Eighth, betaine aldehyde hydrate spontaneously becomes betaine aldehyde, producing water as a byproduct. Ninth, betaine aldehyde uses NAD and water to convet betaine aldehyde into glycine betaine.

## Proteins
betaine aldehyde (ALDH10A9, Q9STS1); choline monooxygenase (?, Z0Z000); choline transporter (?, Z0Z000); choline/ethanolamine kinase (CK1, Q9M9H6); serine decarboxylase (EMB1075, Q9MA74); phosphoethanolamine/phosphocholine phosphatase (PEPC1, Q9FZ62); phosphoethanolamine N-methyltransferase 1 (XPL1, Q9FR44)

## Metabolites
Adenosine diphosphate; Adenosine triphosphate; Carbon dioxide; Choline; Ethanolamine; Hydrogen Ion; L-Serine; N-dimethylethanolamine phosphate; N-methylethanolamine phosphate; NAD; NADH; O-Phosphoethanolamine; Oxygen; Phosphorylcholine; Pyrophosphate; S-Adenosylhomocysteine; S-Adenosylmethionine; Water; oxidized ferredoxin [iron-sulfur] cluster; reduced ferredoxin [iron-sulfur] cluster; Betaine; Betaine aldehyde; Betaine aldehyde hydrate

## Steps
1. Hydrogen Ion + L-Serine => Ethanolamine + Carbon dioxide; catalyst: serine decarboxylase (EMB1075); EC 4.1.1.-; in Cytosol
2. Ethanolamine + Adenosine triphosphate => Adenosine diphosphate + Hydrogen Ion + O-Phosphoethanolamine; catalyst: choline/ethanolamine kinase (CK1); EC 2.7.1.82; in Cell Membrane
3. S-Adenosylmethionine + O-Phosphoethanolamine => S-Adenosylhomocysteine + Hydrogen Ion + N-methylethanolamine phosphate; catalyst: phosphoethanolamine N-methyltransferase 1 (XPL1); EC 2.1.1.103; in Cytosol
4. N-methylethanolamine phosphate + S-Adenosylmethionine => N-dimethylethanolamine phosphate + S-Adenosylhomocysteine + Hydrogen Ion; catalyst: phosphoethanolamine N-methyltransferase 1 (XPL1); EC 2.1.1.103; in Cytosol
5. N-dimethylethanolamine phosphate + S-Adenosylmethionine => S-Adenosylhomocysteine + Hydrogen Ion + Phosphorylcholine; catalyst: phosphoethanolamine N-methyltransferase 1 (XPL1); in Cytosol
6. Phosphorylcholine + Water => Choline + Pyrophosphate; catalyst: phosphoethanolamine/phosphocholine phosphatase (PEPC1); EC 3.1.3.75; in Cytosol
7. Transport: Choline [Cytosol] => Choline [Peroxisome]; transporter: choline transporter (?)
8. Oxygen + 2 reduced ferredoxin [iron-sulfur] cluster + Choline + 2 Hydrogen Ion => Water + 2 oxidized ferredoxin [iron-sulfur] cluster + Betaine aldehyde hydrate; catalyst: choline monooxygenase (?); EC 1.14.15.7; in Peroxisome
9. Betaine aldehyde hydrate <=> Betaine aldehyde + Water; spontaneous; in Peroxisome
10. Betaine aldehyde + Water + NAD <=> Betaine + NADH + 2 Hydrogen Ion; catalyst: betaine aldehyde (ALDH10A9); EC 1.2.1.8; in Peroxisome

## Linked pathways
Serine Biosynthesis via L-Serine

## References
PMID 20650897, PMID 25966764, PMID 11378169, PMID 12784636, PMID 22489147, PMID 11461929, PMID 11130712, PMID 27862469, PMID 14593172, PMID 11115895, PMID 10819329